Automatic matches of the figure's words to Homo sapiens gene names (unchecked): HIF1A, EPAS1, HIF3A, GC, ARNT2, ARNT

Caption: In both C. elegans and Drosophila, changes in O2 levels directs acute behavioral responses mediated by atypical nucleotide guanylate cyclases (GCs). GCs can bind O2, which regulates the enzymatic activity of GCs to convert GTP to cyclic GMP. In vertebrates, sensing reduction in O2 levels directs ventilation responses in the carotid body by altering the H2S level, which increases upon hypoxia. There are also acute behaviors that require mechanisms independently of cyclic nucleotides in C. elegans and it remains unknown whether vertebrates also use GCs to modulate ventilation. Sensing changes in CO2 levels in both C. elegans and vertebrates appears to be mainly mediated by GCs and/or adenylate cyclases; whether this is also the case in Drosophila remains to be seen. The perception of carbonation in mammals uses pH-sensing mechanisms via carbonic anhydrase (CA)-generated protons. In all animal species examined so far, an evolutionarily conserved transcriptional pathway mediates the homeostatic response to hypoxia. The O2-sensing hydroxylase EGLN family proteins is modulated by the antagonizing actions of O2 and H2S to inhibit HIF transcription factors, which ultimately direct adaptive responses to hypoxia by the transcriptional regulation of its numerous target genes.
Paper: The neurobiology of sensing respiratory gases for the control of animal behavior. Dengke K. Ma, et al. Front Biol. ;7(3):246-253. PMC3412401, F1
Pathway figure: The neurobiology of sensing respiratory gases for the control of animal behavior
